Reaction: Neryl diphosphate + Isopentenyl diphosphate <-> Polyprenyl diphosphate + Diphosphate (SABIO-RK)

Lactobacillus plantarum: ditrans,polycis-undecaprenyl-diphosphate synthase [(2E,6E)-farnesyl-diphosphate specific] (EC 2.5.1.31).
  Neryl diphosphate + Isopentenyl diphosphate => Polyprenyl diphosphate + Diphosphate; rate law Michaelis-Menten; pH 7.5, 35 °C; Vmax 0.0009 katal l^-1, concentration(Isopentenyl diphosphate) 6e-05 M, Km(Neryl diphosphate) 3.2e-05 M